Arsenic (part 27 of 41)
Homo sapiens, Comparative Toxicogenomics Database, MeSH D001151

- [sodium arsenite results in increased abundance of Arsenic] which results in increased expression of PRPF39 mRNA (PMID 39836092)
- [[sodium arsenite results in increased abundance of Arsenic] co-treated with [manganese chloride results in increased abundance of Manganese]] results in decreased expression of PRPF8 mRNA (PMID 39836092)
- [sodium arsenite results in increased abundance of Arsenic] which results in decreased expression of PRPF8 mRNA (PMID 39836092)
- [sodium arsenate results in increased abundance of Arsenic] which results in decreased expression of PRPH mRNA (PMID 32525701)
- [sodium arsenite results in increased abundance of Arsenic] which results in decreased expression of PRPSAP2 mRNA (PMID 39836092)
- [sodium arsenite results in increased abundance of Arsenic] which results in increased expression of PRR14 mRNA (PMID 39836092)
- [sodium arsenite results in increased abundance of Arsenic] which results in decreased expression of PRR14L mRNA (PMID 39836092)
- [sodium arsenite results in increased abundance of Arsenic] which results in decreased expression of PRR15 mRNA (PMID 39836092)
- [[sodium arsenite results in increased abundance of Arsenic] co-treated with [manganese chloride results in increased abundance of Manganese]] results in increased expression of PRR16 mRNA (PMID 39836092)
- [sodium arsenite results in increased abundance of Arsenic] which results in increased expression of PRR16 mRNA (PMID 39836092)
- [[sodium arsenite results in increased abundance of Arsenic] co-treated with [manganese chloride results in increased abundance of Manganese]] results in increased expression of PRR3 mRNA (PMID 39836092)
- [sodium arsenite results in increased abundance of Arsenic] which results in increased expression of PRR3 mRNA (PMID 39836092)
- [sodium arsenate results in increased abundance of Arsenic] which results in increased expression of PRR5L mRNA (PMID 32525701)
- [sodium arsenite results in increased abundance of Arsenic] which results in increased expression of PRRG1 mRNA (PMID 39836092)
- [[sodium arsenite results in increased abundance of Arsenic] co-treated with [manganese chloride results in increased abundance of Manganese]] results in decreased expression of PRSS12 mRNA (PMID 39836092)
- [sodium arsenite results in increased abundance of Arsenic] which results in decreased expression of PRSS12 mRNA (PMID 39836092)
- [sodium arsenate results in increased abundance of Arsenic] which results in decreased expression of PRSS2 mRNA (PMID 32525701)
- [sodium arsenite results in increased abundance of Arsenic] which results in increased expression of PRSS23 mRNA (PMID 39836092)
- [sodium arsenite results in increased abundance of Arsenic] which results in increased expression of PRSS27 mRNA (PMID 39836092)
- [sodium arsenate results in increased abundance of Arsenic] which results in decreased expression of PRSS3 mRNA (PMID 32525701)
- [[sodium arsenite results in increased abundance of Arsenic] co-treated with [manganese chloride results in increased abundance of Manganese]] results in decreased expression of PSAP mRNA (PMID 39836092)
- [sodium arsenite results in increased abundance of Arsenic] which results in decreased expression of PSAP mRNA (PMID 39836092)
- [sodium arsenate results in increased abundance of Arsenic] which results in decreased expression of PSAPL1 mRNA (PMID 32525701)
- [[sodium arsenite results in increased abundance of Arsenic] co-treated with [manganese chloride results in increased abundance of Manganese]] results in increased expression of PSAT1 mRNA (PMID 39836092)
- [sodium arsenite results in increased abundance of Arsenic] which results in increased expression of PSAT1 mRNA (PMID 39836092)
- [sodium arsenite results in increased abundance of Arsenic] which results in decreased expression of PSD3 mRNA (PMID 39836092)
- [sodium arsenate results in increased abundance of Arsenic] which results in decreased expression of PSEN2 mRNA (PMID 32525701)
- [sodium arsenite results in increased abundance of Arsenic] which results in decreased expression of PSEN2 mRNA (PMID 39836092)
- [sodium arsenate results in increased abundance of Arsenic] which results in increased expression of PSG2 mRNA (PMID 32525701)
- [[sodium arsenite results in increased abundance of Arsenic] co-treated with [manganese chloride results in increased abundance of Manganese]] results in decreased expression of PSG4 mRNA (PMID 39836092)
- [sodium arsenite results in increased abundance of Arsenic] which results in decreased expression of PSG4 mRNA (PMID 39836092)
- [sodium arsenate results in increased abundance of Arsenic] which results in increased expression of PSG5 mRNA (PMID 32525701)
- [sodium arsenite results in increased abundance of Arsenic] which results in increased expression of PSMA1 mRNA (PMID 39836092)
- [[sodium arsenite results in increased abundance of Arsenic] co-treated with [manganese chloride results in increased abundance of Manganese]] results in increased expression of PSMA2 mRNA (PMID 39836092)
- [sodium arsenite results in increased abundance of Arsenic] which results in increased expression of PSMA2 mRNA (PMID 39836092)
- [sodium arsenite results in increased abundance of Arsenic] which results in increased expression of PSMA3 mRNA (PMID 39836092)
- [arsenic trichloride results in increased abundance of Arsenic] which results in decreased expression of PSMA4 mRNA (PMID 35809665)
- [sodium arsenite results in increased abundance of Arsenic] which results in increased expression of PSMA4 mRNA (PMID 39836092)
- [[sodium arsenite results in increased abundance of Arsenic] co-treated with [manganese chloride results in increased abundance of Manganese]] results in increased expression of PSMA6 mRNA (PMID 39836092)
- [sodium arsenite results in increased abundance of Arsenic] which results in increased expression of PSMA6 mRNA (PMID 39836092)
- [arsenic trichloride results in increased abundance of Arsenic] which results in decreased expression of PSMA7 mRNA (PMID 35809665)
- [sodium arsenite results in increased abundance of Arsenic] which results in increased expression of PSMA7 mRNA (PMID 39836092)
- [arsenic trichloride results in increased abundance of Arsenic] which results in decreased expression of PSMB1 mRNA (PMID 35809665)
- [[sodium arsenite results in increased abundance of Arsenic] co-treated with [manganese chloride results in increased abundance of Manganese]] results in increased expression of PSMB1 mRNA (PMID 39836092)
- [sodium arsenite results in increased abundance of Arsenic] which results in increased expression of PSMB1 mRNA (PMID 39836092)
- [arsenic trichloride results in increased abundance of Arsenic] which results in decreased expression of PSMB2 mRNA (PMID 35809665)
- [[sodium arsenite results in increased abundance of Arsenic] co-treated with [manganese chloride results in increased abundance of Manganese]] results in increased expression of PSMB2 mRNA (PMID 39836092)
- [sodium arsenite results in increased abundance of Arsenic] which results in increased expression of PSMB2 mRNA (PMID 39836092)
- [sodium arsenite results in increased abundance of Arsenic] which results in increased expression of PSMB3 mRNA (PMID 39836092)
- [arsenic trichloride results in increased abundance of Arsenic] which results in decreased expression of PSMB4 mRNA (PMID 35809665)
- [[sodium arsenite results in increased abundance of Arsenic] co-treated with [manganese chloride results in increased abundance of Manganese]] results in increased expression of PSMB4 mRNA (PMID 39836092)
- [sodium arsenite results in increased abundance of Arsenic] which results in increased expression of PSMB4 mRNA (PMID 39836092)
- [arsenic trichloride results in increased abundance of Arsenic] which results in decreased expression of PSMB5 mRNA (PMID 35809665)
- [[sodium arsenite results in increased abundance of Arsenic] co-treated with [manganese chloride results in increased abundance of Manganese]] results in increased expression of PSMB5 mRNA (PMID 39836092)
- [sodium arsenite results in increased abundance of Arsenic] which results in increased expression of PSMB5 mRNA (PMID 39836092)
- [arsenic trichloride results in increased abundance of Arsenic] which results in decreased expression of PSMB6 mRNA (PMID 35809665)
- [sodium arsenite results in increased abundance of Arsenic] which results in increased expression of PSMB6 mRNA (PMID 39836092)
- [arsenic trichloride results in increased abundance of Arsenic] which results in decreased expression of PSMB7 mRNA (PMID 35809665)
- [[sodium arsenite results in increased abundance of Arsenic] co-treated with [manganese chloride results in increased abundance of Manganese]] results in increased expression of PSMC1 mRNA (PMID 39836092)
- [sodium arsenite results in increased abundance of Arsenic] which results in increased expression of PSMC1 mRNA (PMID 39836092)
- [arsenic trichloride results in increased abundance of Arsenic] which results in decreased expression of PSMC2 mRNA (PMID 35809665)
- [arsenic trichloride results in increased abundance of Arsenic] which results in decreased expression of PSMC4 mRNA (PMID 35809665)
- [[sodium arsenite results in increased abundance of Arsenic] co-treated with [manganese chloride results in increased abundance of Manganese]] results in increased expression of PSMC4 mRNA (PMID 39836092)
- [sodium arsenite results in increased abundance of Arsenic] which results in increased expression of PSMC4 mRNA (PMID 39836092)
- [arsenic trichloride results in increased abundance of Arsenic] which results in decreased expression of PSMC5 mRNA (PMID 35809665)
- [[sodium arsenite results in increased abundance of Arsenic] co-treated with [manganese chloride results in increased abundance of Manganese]] results in increased expression of PSMC6 mRNA (PMID 39836092)
- [sodium arsenite results in increased abundance of Arsenic] which results in increased expression of PSMC6 mRNA (PMID 39836092)
- [arsenic trichloride results in increased abundance of Arsenic] which results in decreased expression of PSMD1 mRNA (PMID 35809665)
- [arsenic trichloride results in increased abundance of Arsenic] which results in decreased expression of PSMD11 mRNA (PMID 35809665)
- [[sodium arsenite results in increased abundance of Arsenic] co-treated with [manganese chloride results in increased abundance of Manganese]] results in increased expression of PSMD11 mRNA (PMID 39836092)
- [sodium arsenite results in increased abundance of Arsenic] which results in increased expression of PSMD11 mRNA (PMID 39836092)
- [[sodium arsenite results in increased abundance of Arsenic] co-treated with [manganese chloride results in increased abundance of Manganese]] results in increased expression of PSMD12 mRNA (PMID 39836092)
- [sodium arsenite results in increased abundance of Arsenic] which results in increased expression of PSMD12 mRNA (PMID 39836092)
- [arsenic trichloride results in increased abundance of Arsenic] which results in decreased expression of PSMD13 mRNA (PMID 35809665)
- [arsenic trichloride results in increased abundance of Arsenic] which results in decreased expression of PSMD14 mRNA (PMID 35809665)
- [[sodium arsenite results in increased abundance of Arsenic] co-treated with [manganese chloride results in increased abundance of Manganese]] results in increased expression of PSMD14 mRNA (PMID 39836092)
- [sodium arsenite results in increased abundance of Arsenic] which results in increased expression of PSMD14 mRNA (PMID 39836092)
- [arsenic trichloride results in increased abundance of Arsenic] which results in decreased expression of PSMD2 mRNA (PMID 35809665)
- [arsenic trichloride results in increased abundance of Arsenic] which results in decreased expression of PSMD4 mRNA (PMID 35809665)
- [sodium arsenite results in increased abundance of Arsenic] which results in increased expression of PSMD6 mRNA (PMID 39836092)
- [sodium arsenite results in increased abundance of Arsenic] which results in increased expression of PSMD7 mRNA (PMID 39836092)
- [arsenic trichloride results in increased abundance of Arsenic] which results in decreased expression of PSMD8 mRNA (PMID 35809665)
- [sodium arsenite results in increased abundance of Arsenic] which results in decreased expression of PSME4 mRNA (PMID 39836092)
- [[sodium arsenite results in increased abundance of Arsenic] co-treated with [manganese chloride results in increased abundance of Manganese]] results in increased expression of PSMF1 mRNA (PMID 39836092)
- [sodium arsenite results in increased abundance of Arsenic] which results in increased expression of PSMF1 mRNA (PMID 39836092)
- [sodium arsenate results in increased abundance of Arsenic] which results in decreased expression of PSORS1C2 mRNA (PMID 32525701)
- [[sodium arsenite results in increased abundance of Arsenic] co-treated with [manganese chloride results in increased abundance of Manganese]] results in increased expression of PSTPIP2 mRNA (PMID 39836092)
- [[sodium arsenite results in increased abundance of Arsenic] co-treated with [manganese chloride results in increased abundance of Manganese]] results in increased expression of PTAR1 mRNA (PMID 39836092)
- [sodium arsenite results in increased abundance of Arsenic] which results in increased expression of PTAR1 mRNA (PMID 39836092)
- [sodium arsenite results in increased abundance of Arsenic] which results in decreased expression of PTBP2 mRNA (PMID 39836092)
- [[sodium arsenite results in increased abundance of Arsenic] co-treated with [manganese chloride results in increased abundance of Manganese]] results in increased expression of PTCD2 mRNA (PMID 39836092)
- [sodium arsenite results in increased abundance of Arsenic] which results in decreased expression of PTCD2 mRNA (PMID 39836092)
- [sodium arsenite results in increased abundance of Arsenic] which results in increased expression of PTDSS1 mRNA (PMID 39836092)
- [[sodium arsenite results in increased abundance of Arsenic] co-treated with [manganese chloride results in increased abundance of Manganese]] results in increased expression of PTGER1 mRNA (PMID 39836092)
- [[sodium arsenite results in increased abundance of Arsenic] co-treated with [manganese chloride results in increased abundance of Manganese]] results in decreased expression of PTGER4 mRNA (PMID 39836092)
- [sodium arsenite results in increased abundance of Arsenic] which results in decreased expression of PTGER4 mRNA (PMID 39836092)
- [[sodium arsenite results in increased abundance of Arsenic] co-treated with [manganese chloride results in increased abundance of Manganese]] results in increased expression of PTGES3 mRNA (PMID 39836092)
- [sodium arsenite results in increased abundance of Arsenic] which results in increased expression of PTGES3 mRNA (PMID 39836092)
- [[sodium arsenite results in increased abundance of Arsenic] co-treated with [manganese chloride results in increased abundance of Manganese]] results in decreased expression of PTGFR mRNA (PMID 39836092)
- [sodium arsenite results in increased abundance of Arsenic] which results in decreased expression of PTGFR mRNA (PMID 39836092)
- [[sodium arsenite results in increased abundance of Arsenic] co-treated with [manganese chloride results in increased abundance of Manganese]] results in decreased expression of PTGIS mRNA (PMID 39836092)
- [sodium arsenite results in increased abundance of Arsenic] which results in decreased expression of PTGIS mRNA (PMID 39836092)
- [[sodium arsenite results in increased abundance of Arsenic] co-treated with [manganese chloride results in increased abundance of Manganese]] results in decreased expression of PTGR1 mRNA (PMID 39836092)
- [[sodium arsenite results in increased abundance of Arsenic] co-treated with [manganese chloride results in increased abundance of Manganese]] results in increased expression of PTGR2 mRNA (PMID 39836092)
- [Arsenic co-treated with Iron] results in increased expression of PTGS2 mRNA (PMID 31739468)
- [Folic Acid co-treated with Arsenic] affects the expression of PTGS2 mRNA (PMID 35490796)
- Folic Acid inhibits the reaction [Arsenic results in decreased methylation of PTGS2 promoter] (PMID 35490796)
- [S-Adenosylmethionine co-treated with Arsenic] affects the expression of PTGS2 mRNA (PMID 35490796)
- S-Adenosylmethionine inhibits the reaction [Arsenic results in decreased methylation of PTGS2 promoter] (PMID 35490796)
- [S-Adenosylmethionine inhibits the reaction [Arsenic results in decreased methylation of PTGS2 promoter]] which results in decreased expression of PTGS2 mRNA (PMID 35490796, 35490796)
- [Arsenic co-treated with Iron] results in increased expression of PTHLH mRNA (PMID 31739468)
- [[sodium arsenite results in increased abundance of Arsenic] co-treated with [manganese chloride results in increased abundance of Manganese]] results in decreased expression of PTPDC1 mRNA (PMID 39836092)
- [sodium arsenate results in increased abundance of Arsenic] which results in decreased expression of PTPN13 mRNA (PMID 32525701)
- [[sodium arsenite results in increased abundance of Arsenic] co-treated with [manganese chloride results in increased abundance of Manganese]] results in decreased expression of PTPN13 mRNA (PMID 39836092)
- [sodium arsenite results in increased abundance of Arsenic] which results in decreased expression of PTPN13 mRNA (PMID 39836092)
- [sodium arsenite results in increased abundance of Arsenic] which results in decreased expression of PTPN14 mRNA (PMID 39836092)
- [sodium arsenate results in increased abundance of Arsenic] which results in increased expression of PTPRE mRNA (PMID 32525701)
- [[sodium arsenite results in increased abundance of Arsenic] co-treated with [manganese chloride results in increased abundance of Manganese]] results in decreased expression of PTPRF mRNA (PMID 39836092)
- [sodium arsenite results in increased abundance of Arsenic] which results in decreased expression of PTPRF mRNA (PMID 39836092)
- [[sodium arsenite results in increased abundance of Arsenic] co-treated with [manganese chloride results in increased abundance of Manganese]] results in decreased expression of PTPRK mRNA (PMID 39836092)
- [sodium arsenite results in increased abundance of Arsenic] which results in decreased expression of PTPRK mRNA (PMID 39836092)
- [[sodium arsenite results in increased abundance of Arsenic] co-treated with [manganese chloride results in increased abundance of Manganese]] results in increased expression of PTPRN mRNA (PMID 39836092)
- [[sodium arsenite results in increased abundance of Arsenic] co-treated with [manganese chloride results in increased abundance of Manganese]] results in decreased expression of PTPRS mRNA (PMID 39836092)
- [sodium arsenite results in increased abundance of Arsenic] which results in decreased expression of PTPRS mRNA (PMID 39836092)
- [sodium arsenite results in increased abundance of Arsenic] which results in increased expression of PTRHD1 mRNA (PMID 39836092)
- [sodium arsenite results in increased abundance of Arsenic] which results in increased expression of PTTG1 protein (PMID 36162444)
- [Zinc Acetate results in increased abundance of Zinc] inhibits the reaction [[sodium arsenite results in increased abundance of Arsenic] which results in increased expression of PTTG1 protein] (PMID 36162444)
- [[sodium arsenite results in increased abundance of Arsenic] co-treated with [manganese chloride results in increased abundance of Manganese]] results in increased expression of PTX3 mRNA (PMID 39836092)
- [sodium arsenite results in increased abundance of Arsenic] which results in increased expression of PTX3 mRNA (PMID 39836092)
- [[sodium arsenite results in increased abundance of Arsenic] co-treated with [manganese chloride results in increased abundance of Manganese]] results in increased expression of PUS1 mRNA (PMID 39836092)
- [sodium arsenite results in increased abundance of Arsenic] which results in increased expression of PUS1 mRNA (PMID 39836092)
- [[sodium arsenite results in increased abundance of Arsenic] co-treated with [manganese chloride results in increased abundance of Manganese]] results in increased expression of PUS3 mRNA (PMID 39836092)
- [sodium arsenite results in increased abundance of Arsenic] which results in increased expression of PUS3 mRNA (PMID 39836092)
- [[sodium arsenite results in increased abundance of Arsenic] co-treated with [manganese chloride results in increased abundance of Manganese]] results in increased expression of PWP2 mRNA (PMID 39836092)
- [sodium arsenite results in increased abundance of Arsenic] which results in increased expression of PWP2 mRNA (PMID 39836092)
- [Arsenic co-treated with Iron] results in decreased expression of PXDN mRNA (PMID 31739468)
- [[sodium arsenite results in increased abundance of Arsenic] co-treated with [manganese chloride results in increased abundance of Manganese]] results in increased expression of PXK mRNA (PMID 39836092)
- [sodium arsenite results in increased abundance of Arsenic] which results in increased expression of PXK mRNA (PMID 39836092)
- [[sodium arsenite results in increased abundance of Arsenic] co-treated with [manganese chloride results in increased abundance of Manganese]] results in decreased expression of PXMP2 mRNA (PMID 39836092)
- [sodium arsenite results in increased abundance of Arsenic] which results in decreased expression of PXMP2 mRNA (PMID 39836092)
- [sodium arsenite results in increased abundance of Arsenic] which results in decreased expression of PXMP4 mRNA (PMID 39836092)
- [sodium arsenite results in increased abundance of Arsenic] which results in decreased expression of PXYLP1 mRNA (PMID 39836092)
- [[sodium arsenite results in increased abundance of Arsenic] co-treated with [manganese chloride results in increased abundance of Manganese]] results in decreased expression of PYCR3 mRNA (PMID 39836092)
- [sodium arsenite results in increased abundance of Arsenic] which results in decreased expression of PYCR3 mRNA (PMID 39836092)
- [sodium arsenate results in increased abundance of Arsenic] which results in decreased expression of PYDC1 mRNA (PMID 32525701)
- [[sodium arsenite results in increased abundance of Arsenic] co-treated with [manganese chloride results in increased abundance of Manganese]] results in decreased expression of PYGB mRNA (PMID 39836092)
- [sodium arsenite results in increased abundance of Arsenic] which results in decreased expression of PYGB mRNA (PMID 39836092)
- [sodium arsenite results in increased abundance of Arsenic] which results in increased expression of PYGO1 mRNA (PMID 39836092)
- [sodium arsenite results in increased abundance of Arsenic] which results in decreased expression of PYGO2 mRNA (PMID 39836092)
- [[sodium arsenite results in increased abundance of Arsenic] co-treated with [manganese chloride results in increased abundance of Manganese]] results in increased expression of PYROXD1 mRNA (PMID 39836092)
- [sodium arsenate results in increased abundance of Arsenic] which results in increased expression of PYROXD2 mRNA (PMID 32525701)
- [sodium arsenite results in increased abundance of Arsenic] which results in decreased expression of QKI mRNA (PMID 39836092)
- [sodium arsenate results in increased abundance of Arsenic] which results in decreased expression of QPCT mRNA (PMID 32525701)
- QPRT mRNA results in decreased susceptibility to Arsenic (PMID 17976673)
- [sodium arsenite results in increased abundance of Arsenic] which results in increased expression of QRFP mRNA (PMID 39836092)
- [[sodium arsenite results in increased abundance of Arsenic] co-treated with [manganese chloride results in increased abundance of Manganese]] results in increased expression of QSOX1 mRNA (PMID 39836092)
- [[sodium arsenite results in increased abundance of Arsenic] co-treated with [manganese chloride results in increased abundance of Manganese]] results in increased expression of QSOX2 mRNA (PMID 39836092)
- [sodium arsenite results in increased abundance of Arsenic] which results in increased expression of QSOX2 mRNA (PMID 39836092)
- [[sodium arsenite results in increased abundance of Arsenic] co-treated with [manganese chloride results in increased abundance of Manganese]] results in decreased expression of QTMAN mRNA (PMID 39836092)
- [sodium arsenite results in increased abundance of Arsenic] which results in decreased expression of QTMAN mRNA (PMID 39836092)
- [sodium arsenite results in increased abundance of Arsenic] which results in increased expression of R3HDM1 mRNA (PMID 39836092)
- [sodium arsenite results in increased abundance of Arsenic] which results in decreased expression of RAB11A mRNA (PMID 39836092)
- [sodium arsenite results in increased abundance of Arsenic] which results in decreased expression of RAB11FIP1 mRNA (PMID 39836092)
- [sodium arsenate results in increased abundance of Arsenic] which results in increased expression of RAB11FIP3 mRNA (PMID 32525701)
- [sodium arsenite results in increased abundance of Arsenic] which results in decreased expression of RAB15 mRNA (PMID 39836092)
- [[sodium arsenite results in increased abundance of Arsenic] co-treated with [manganese chloride results in increased abundance of Manganese]] results in increased expression of RAB21 mRNA (PMID 39836092)
- [sodium arsenite results in increased abundance of Arsenic] which results in increased expression of RAB21 mRNA (PMID 39836092)
- [[sodium arsenite results in increased abundance of Arsenic] co-treated with [manganese chloride results in increased abundance of Manganese]] results in decreased expression of RAB23 mRNA (PMID 39836092)
- [sodium arsenite results in increased abundance of Arsenic] which results in decreased expression of RAB23 mRNA (PMID 39836092)
- [sodium arsenate results in increased abundance of Arsenic] which results in decreased expression of RAB24 mRNA (PMID 32525701)
- [sodium arsenite results in increased abundance of Arsenic] which results in decreased expression of RAB27B mRNA (PMID 39836092)
- [sodium arsenite results in increased abundance of Arsenic] which results in increased expression of RAB2A mRNA (PMID 39836092)
- [[sodium arsenite results in increased abundance of Arsenic] co-treated with [manganese chloride results in increased abundance of Manganese]] results in decreased expression of RAB30 mRNA (PMID 39836092)
- [sodium arsenite results in increased abundance of Arsenic] which results in decreased expression of RAB30 mRNA (PMID 39836092)
- RAB31 mRNA results in decreased susceptibility to Arsenic (PMID 17976673)
- [[sodium arsenite results in increased abundance of Arsenic] co-treated with [manganese chloride results in increased abundance of Manganese]] results in decreased expression of RAB31 mRNA (PMID 39836092)
- [sodium arsenite results in increased abundance of Arsenic] which results in decreased expression of RAB31 mRNA (PMID 39836092)
- [sodium arsenite results in increased abundance of Arsenic] which results in decreased expression of RAB33B mRNA (PMID 39836092)
- [sodium arsenite results in increased abundance of Arsenic] which results in increased expression of RAB36 mRNA (PMID 39836092)
- [[sodium arsenite results in increased abundance of Arsenic] co-treated with [manganese chloride results in increased abundance of Manganese]] results in increased expression of RAB39A mRNA (PMID 39836092)
- [sodium arsenite results in increased abundance of Arsenic] which results in increased expression of RAB39A mRNA (PMID 39836092)
- [sodium arsenate results in increased abundance of Arsenic] which results in increased expression of RAB3IL1 mRNA (PMID 32525701)
- [[sodium arsenite results in increased abundance of Arsenic] co-treated with [manganese chloride results in increased abundance of Manganese]] results in increased expression of RAB3IL1 mRNA (PMID 39836092)
- [sodium arsenite results in increased abundance of Arsenic] which results in increased expression of RAB3IL1 mRNA (PMID 39836092)
- [[sodium arsenite results in increased abundance of Arsenic] co-treated with [manganese chloride results in increased abundance of Manganese]] results in decreased expression of RAB3IP mRNA (PMID 39836092)
- [sodium arsenite results in increased abundance of Arsenic] which results in decreased expression of RAB3IP mRNA (PMID 39836092)
- [[sodium arsenite results in increased abundance of Arsenic] co-treated with [manganese chloride results in increased abundance of Manganese]] results in increased expression of RAB43 mRNA (PMID 39836092)
- [sodium arsenite results in increased abundance of Arsenic] which results in increased expression of RAB43 mRNA (PMID 39836092)
- [sodium arsenite results in increased abundance of Arsenic] which results in increased expression of RAB6A mRNA (PMID 39836092)
- [[sodium arsenite results in increased abundance of Arsenic] co-treated with [manganese chloride results in increased abundance of Manganese]] results in decreased expression of RAB6B mRNA (PMID 39836092)
- [sodium arsenite results in increased abundance of Arsenic] which results in increased expression of RAB6C mRNA (PMID 39836092)
- [sodium arsenite results in increased abundance of Arsenic] which results in increased expression of RAB7A mRNA (PMID 39836092)
- [sodium arsenite results in increased abundance of Arsenic] which results in increased expression of RABAC1 mRNA (PMID 39836092)
- [[sodium arsenite results in increased abundance of Arsenic] co-treated with [manganese chloride results in increased abundance of Manganese]] results in increased expression of RABGEF1 mRNA (PMID 39836092)
- [[sodium arsenite results in increased abundance of Arsenic] co-treated with [manganese chloride results in increased abundance of Manganese]] results in decreased expression of RABL2A mRNA (PMID 39836092)
